CSNK1G3 (Homo sapiens): relations recorded in INOH
Pathway Commons derived these pairs by rule from the database's reactions. Any PMIDs belong to those reactions, and may not test the pair. Where INOH names a whole class, such as kinases, every member is listed, tested or not.

CSNK1G3 changes the state of AKT1 [PMID 13678960, 15996891, 16303314]; AKT2 [PMID 13678960, 15996891, 16303314]; AKT3 [PMID 13678960, 15996891, 16303314].
CSNK1G3 controls phosphorylation of AKT1 [PMID 15996891, 16303314]; AKT2 [PMID 15996891, 16303314]; AKT3 [PMID 15996891, 16303314].